Glycerol metabolism (glycerolipid metabolism) in an organism that the file does not name
Subsystem of OptFlux repository model iFF708, a genome-scale metabolic model of an organism that the file does not name. It holds 7 reactions.

1. Hypothetical enzyme
   0.169 palmitoyl-[acp] + 0.1 myristoyl-[acp] + 0.27 hexadecanoyl-[acp] + 0.235 oleoyl-[acp] + 0.093 alpha-linolenoyl-[acp] + 0.055 stearoyl-[acp] + 0.062 dodecanoyl-[acp] + diglycerides + 0.017 decanoyl-[acp] → triglycerides + acyl-carrier protein  (cytosol)

2. Dihydroxyacetone kinase 2
   ATP + glycerone → ADP + glycerone phosphate  (cytosol)

3. Glycerol-3-phosphate dehydrogenase [NAD+] 2, mitochondrial
   NADH + glycerone phosphate → NAD(+) + sn-glycerol 3-phosphate  (cytosol)

4. Glycerol-3-phosphate dehydrogenase, mitochondrial
   FAD [mitochondria] + sn-glycerol 3-phosphate [cytosol] → FADH2 [mitochondria] + glycerone phosphate [cytosol]

5. Glycerol-3-phosphate dehydrogenase [NAD+] 1
   NADH + glycerone phosphate → NAD(+) + sn-glycerol 3-phosphate  (cytosol)

6. Dihydroxyacetone kinase 1
   ATP + glycerone → ADP + glycerone phosphate  (cytosol)

7. Glycerol kinase
   ATP + glycerol → ADP + sn-glycerol 3-phosphate  (cytosol)